Caption: Enzymatic reactions and biosynthetic pathways for the formation of rare monosaccharides in yeasts. The synthetic pathways with the green background have not been reported in yeasts but have been realized in enzymatic reactions. XI: xylose isomerase; CDT: cellobiose transporter; GH: β-glucosidase; XR: xylose reductase; GDH: galactitol dehydrogenase; l-AI: l-arabinose isomerase; DPE: d-psicose 3-epimerase; A6PE: d-allulose 6-phosphate epimerase; A6PP: d-allulose 6-phosphate phosphatase; A6P: psicose 6-phosphate; TG6P: tagatose 6-phosphate.
Paper: Recent Advances in the Biosynthesis of Natural Sugar Substitutes in Yeast. Jian Li, et al. J Fungi (Basel). 2023 Sep;9(9):907. PMC10533046, F4
Pathway figure: Enzymatic reactions and biosynthetic pathways for the formation of rare monosaccharides in yeasts
